Relations of Homo sapiens RNY4 in Comparative Toxicogenomics Database, through Pathway Commons

RNY4 is affected by (-)-anisomycin [PMID 10455152]; actinomycin D [PMID 10455152]; birabresib [PMID 35486664]; chloropicrin [PMID 26352163]; doxorubicin [PMID 29803840]; temozolomide [PMID 31758290]; testosterone [PMID 33359661]; zinc sulfate [PMID 10455152].